Reaction: 9beta-pimara-7,15-dien-19-al (MNXM2959) + Flavin (MNXM729101) + 2 H2O (WATER) = 9beta-pimara-7,15-dien-19-ol (MNXM2961) + Reduced flavin (MNXM728242) + O2 (MNXM735438)
Not balanced or not checked.
Compounds:
- 9beta-pimara-7,15-dien-19-al (MNXM2959; chebi:63658), C20H30O, charge 0, SMILES C=C[C@]1(C)CC[C@@H]2C(=CC[C@@H]3[C@]2(C)CCC[C@]3(C)C=O)C1
- Flavin (MNXM729101; seedM:cpd11630), C12H9N4O2*, charge 0, SMILES [*]N1C2=CC(C)=C(C)C=C2N=C2C(=O)NC(=O)N=C21
- H2O (WATER; mnx:WATER), H2O, charge 0, SMILES [H]O[H]
- 9beta-pimara-7,15-dien-19-ol (MNXM2961; chebi:63656), C20H32O, charge 0, SMILES C=C[C@]1(C)CC[C@@H]2C(=CC[C@H]3[C@@](C)(CO)CCC[C@]23C)C1
- Reduced flavin (MNXM728242; seedM:cpd21035), C12H11N4O2*, charge 0, SMILES [*]N1C2=CC(C)=C(C)C=C2NC2C(=O)NC(=O)N=C21
- O2 (MNXM735438; chebi:15379), O2, charge 0, SMILES O=O

The same reaction in each source database:
- ModelSEED: O2 + Reduced flavin + 9beta-Pimara-7,15-dien-19-ol = 2 H2O + H+ + Flavin + 9beta-Pimara-7,15-dien-19-al

Names: (-)-9beta-pimara-7,15-dien-19-ol dehydrogenase

Source identifiers: ModelSEED rxn45302
MetaNetX MNXR186225
